MNXR164956: [histone H3]-N(6),N(6)-dimethyl-lysine(9) N-methyltransferase

Reaction: a [histone H3] N6,N6-dimethyl-L-lysine-9 + S-adenosyl-L-methionine = a [histone H3] N6,N6,N6-trimethyl-L-lysine-9 + S-adenosyl-L-homocysteine + H(+)
Mass and charge balanced.
Compounds:
- a [histone H3] N6,N6-dimethyl-L-lysine-9 (MNXM1089756; metacycM:Histone-H3-K9m2), C8H17N2O*2, charge 1, SMILES [*]N[C@@H](CCCC[NH+](C)C)C([*])=O
- S-adenosyl-L-methionine (MNXM1363767; chebi:59789), C15H23N6O5S, charge 1, SMILES C[S+](CC[C@H]([NH3+])C(=O)[O-])C[C@H]1O[C@@H](N2C=NC3=C2N=CN=C3N)[C@H](O)[C@@H]1O
- a [histone H3] N6,N6,N6-trimethyl-L-lysine-9 (MNXM1089757; metacycM:Histone-H3-K9m3), C9H19N2O*2, charge 1, SMILES [*]N[C@@H](CCCC[N+](C)(C)C)C([*])=O
- S-adenosyl-L-homocysteine (MNXM1102167; chebi:57856), C14H20N6O5S, charge 0, SMILES NC1=NC=NC2=C1N=CN2[C@@H]1O[C@H](CSCC[C@H]([NH3+])C(=O)[O-])[C@@H](O)[C@H]1O
- H(+) (MNXM1; mnx:PROTON), H, charge 1, SMILES [H+]
EC numbers: 2.1.1.366 ([histone H3]-N(6),N(6)-dimethyl-lysine(9) N-methyltransferase)

The same reaction in each source database:
- MetaCyc RXN-20611: S-adenosyl-L-methionine + a [histone H3] N6,N6-dimethyl-L-lysine-9 => S-adenosyl-L-homocysteine + a [histone H3] N6,N6,N6-trimethyl-L-lysine-9 + H+
